Y 27632
Rattus norvegicus, Comparative Toxicogenomics Database, MeSH C108830

Y 27632 results in increased expression of mRNA:
- Ccnd1, Cdkn1b, Mbp, Pparg, Sox10 (PMID 20578043)

Y 27632 results in decreased expression of mRNA:
- Acta2, Tagln (PMID 11035001)
- Cdk4 (PMID 20578043)

Y 27632 results in decreased phosphorylation of protein:
- Cfl1 (PMID 20610540)
- Myl9 (PMID 12745062)
- Rdx (PMID 14732730)

Y 27632 deficiency results in increased phosphorylation of protein:
- Ezr, Msn (PMID 14732730)

Y 27632 results in increased secretion of protein modified form:
- App (PMID 19741129)

Y 27632 results in increased activity of protein:
- Rac1 (PMID 12105187)

Y 27632 results in decreased activity of protein:
- Rock2 (PMID 10998351)

Interactions in context:
- Y 27632 affects the reaction [Dibutyl Phthalate affects the expression of ACTA2 mRNA] (PMID 32860865)
- Y 27632 affects the reaction [Dibutyl Phthalate affects the expression of ACTA2 protein] (PMID 32860865)
- Y 27632 inhibits the reaction [Carbon Tetrachloride results in increased expression of ACTA2 protein] (PMID 13678700)
- Y 27632 inhibits the reaction [Dibutyl Phthalate results in increased expression of ACTA2 mRNA] (PMID 32860865)
- Y 27632 inhibits the reaction [Dibutyl Phthalate results in increased expression of ACTA2 protein] (PMID 32860865)
- Y 27632 inhibits the reaction [aluminum maltolate results in decreased expression of and results in decreased secretion of APP protein modified form] (PMID 20395307)
- Y 27632 inhibits the reaction [[Oxygen co-treated with [Oxygen deficiency co-treated with Glucose deficiency]] results in decreased expression of ATP5F1D protein] (PMID 25305180)
- Y 27632 inhibits the reaction [Dibutyl Phthalate results in increased expression of BAX mRNA] (PMID 39151608)
- Y 27632 inhibits the reaction [Dibutyl Phthalate results in decreased expression of BCL2 mRNA] (PMID 39151608)
- Y 27632 inhibits the reaction [1-Butanol results in increased activity of and results in increased cleavage of CASP3 protein] (PMID 22564901)
- Y 27632 inhibits the reaction [Dibutyl Phthalate results in increased expression of CASP3 protein] (PMID 39151608)
- Y 27632 inhibits the reaction [[Oxygen co-treated with [Oxygen deficiency co-treated with Glucose deficiency]] results in increased cleavage of CASP3 protein] (PMID 25305180)
- Y 27632 inhibits the reaction [1-Butanol results in increased activity of and results in increased cleavage of CASP9 protein] (PMID 22564901)
- Y 27632 inhibits the reaction [lysophosphatidic acid results in increased expression of CCN2 protein] (PMID 15200425)
- Y 27632 promotes the reaction [EGF protein results in increased expression of CCND1 protein] (PMID 16799973)
- Y 27632 affects the reaction [Dibutyl Phthalate affects the expression of CDH1 mRNA] (PMID 32860865)
- Y 27632 affects the reaction [Dibutyl Phthalate affects the expression of CDH1 protein] (PMID 32860865)
- Y 27632 inhibits the reaction [Dibutyl Phthalate results in decreased expression of CDH1 mRNA] (PMID 32860865)
- Y 27632 inhibits the reaction [Dibutyl Phthalate results in decreased expression of CDH1 protein] (PMID 32860865)
- Y 27632 inhibits the reaction [Phenylephrine results in increased expression of EDN1 mRNA] (PMID 11739382)
- Y 27632 inhibits the reaction [Glucose results in increased expression of FN1 protein] (PMID 23376009)
- Y 27632 inhibits the reaction [Phenylephrine results in increased activity of GATA4 protein] (PMID 11739382)
- Y 27632 inhibits the reaction [Glucose results in increased expression of ICAM1 protein] (PMID 23376009)
- Y 27632 inhibits the reaction [Simvastatin inhibits the reaction [IL1A results in decreased expression of NOS2 protein]] (PMID 15705589)
- Y 27632 inhibits the reaction [Simvastatin inhibits the reaction [IL1A results in increased abundance of Nitric Oxide]] (PMID 15705589)
- Y 27632 inhibits the reaction [Dibutyl Phthalate results in increased phosphorylation of LIMK2 protein] (PMID 39151608)
- Y 27632 inhibits the reaction [Phenylephrine results in increased phosphorylation of and results in increased activity of MAPK1 protein] (PMID 11739382)
- Y 27632 inhibits the reaction [Phenylephrine results in increased phosphorylation of and results in increased activity of MAPK3 protein] (PMID 11739382)
- Y 27632 inhibits the reaction [methylmercuric chloride results in decreased expression of MAPT protein] (PMID 20869980)
- Y 27632 inhibits the reaction [Carbon Tetrachloride results in increased phosphorylation of MSN protein] (PMID 30783172)
- Y 27632 inhibits the reaction [Phenylephrine results in increased expression of MYH7 mRNA] (PMID 11739382)
- Y 27632 inhibits the reaction [[Escin affects the susceptibility to Calcium] which results in increased phosphorylation of MYL9 protein] (PMID 29660437)
- Y 27632 inhibits the reaction [[Escin affects the susceptibility to Guanosine 5'-O-(3-Thiotriphosphate)] which results in increased phosphorylation of MYL9 protein] (PMID 29660437)
- Y 27632 inhibits the reaction [Glucose results in decreased expression of NFKBIA protein] (PMID 23376009)
- Y 27632 inhibits the reaction [lysophosphatidic acid results in increased expression of NPPA protein] (PMID 25449040)
- Y 27632 inhibits the reaction [Phenylephrine results in increased expression of NPPA mRNA] (PMID 11739382)
- Y 27632 inhibits the reaction [Phenylephrine results in increased expression of NPPA protein] (PMID 25449040)
- Y 27632 inhibits the reaction [Carbon Tetrachloride results in increased expression of PDGFRB mRNA] (PMID 30783172)
- Y 27632 inhibits the reaction [Dibutyl Phthalate results in increased phosphorylation of PPP1R12A protein] (PMID 39151608)
- Y 27632 inhibits the reaction [lysophosphatidic acid results in increased phosphorylation of PPP1R12A protein] (PMID 25449040)
- Y 27632 inhibits the reaction [[Oxygen co-treated with [Oxygen deficiency co-treated with Glucose deficiency]] results in increased phosphorylation of PPP1R12A protein] (PMID 25305180)
- Y 27632 inhibits the reaction [Phenylephrine results in increased phosphorylation of PPP1R12A protein] (PMID 25449040)
- Y 27632 inhibits the reaction [Glucose affects the localization of RELA protein] (PMID 23376009)
- Y 27632 inhibits the reaction [Dibutyl Phthalate results in increased expression of RHOA mRNA] (PMID 39151608)
- Y 27632 inhibits the reaction [Dibutyl Phthalate results in increased expression of RHOA protein] (PMID 39151608)
- Y 27632 inhibits the reaction [Dibutyl Phthalate results in increased expression of ROCK1 mRNA] (PMID 39151608)
- Y 27632 inhibits the reaction [Dibutyl Phthalate results in increased expression of ROCK1 protein] (PMID 39151608)
- Y 27632 inhibits the reaction [Carbon Tetrachloride results in increased expression of ROCK2 mRNA] (PMID 30783172)
- Y 27632 inhibits the reaction [Dibutyl Phthalate results in increased expression of ROCK2 mRNA] (PMID 39151608)
- Y 27632 inhibits the reaction [Dibutyl Phthalate results in increased expression of ROCK2 protein] (PMID 39151608)
- Y 27632 inhibits the reaction [Carbon Tetrachloride results in increased expression of SCN7A mRNA] (PMID 13678700)
- Y 27632 inhibits the reaction [Glucose results in increased cleavage of SREBF1 protein] (PMID 22031849)
- Y 27632 inhibits the reaction [Carbon Tetrachloride results in increased expression of TGFB1 protein] (PMID 13678700)
- Y 27632 inhibits the reaction [Glucose results in increased expression of TGFB1 protein] (PMID 23376009)

Effects on cell and tissue processes:
- Y 27632 results in decreased apoptotic process, in Neurons, Cells, Cultured (PMID 19741129)
- Y 27632 inhibits the reaction [methylmercuric chloride results in decreased axonogenesis], in Cerebral Cortex, Neurons, Cells, Cultured (PMID 20869980)
- Y 27632 inhibits the reaction [EDN1 protein results in increased cell population proliferation], in Basilar Artery, Muscle, Smooth, Vascular, Myocytes, Smooth Muscle, Cells, Cultured (PMID 20644009)
- Y 27632 affects the reaction [Dibutyl Phthalate affects creatinine metabolic process], in Serum (PMID 32860865)
- Y 27632 inhibits the reaction [Dibutyl Phthalate results in increased epithelial to mesenchymal transition], in Kidney (PMID 32860865)
- Y 27632 inhibits the reaction [Dibutyl Phthalate results in increased epithelial to mesenchymal transition], in Kidney, Cell Line (PMID 32860865)
- Y 27632 results in decreased monoatomic ion transport, in Basilar Artery, Muscle, Smooth, Vascular, Myocytes, Smooth Muscle, Cells, Cultured (PMID 20644009)
- Y 27632 inhibits the reaction [Carbon Tetrachloride results in increased negative regulation of blood circulation], in Kidney (PMID 30783172)
- Y 27632 results in increased negative regulation of Rho-dependent protein serine/threonine kinase activity (PMID 20869980)
- Y 27632 results in increased negative regulation of Rho-dependent protein serine/threonine kinase activity, in Ileum (PMID 35584729)
- Y 27632 inhibits the reaction [[Oxygen co-treated with [Oxygen deficiency co-treated with Glucose deficiency]] results in increased positive regulation of apoptotic process], in Myocytes, Cardiac, Cell Line (PMID 25305180)
- Y 27632 inhibits the reaction [[Oxygen co-treated with [Oxygen deficiency co-treated with Glucose deficiency]] results in decreased positive regulation of mitochondrion organization], in Myocytes, Cardiac, Cell Line (PMID 25305180)
- Y 27632 inhibits the reaction [Carbon Tetrachloride results in increased positive regulation of myosin light chain kinase activity], in Kidney (PMID 30783172)
- Y 27632 inhibits the reaction [methylmercuric chloride results in increased positive regulation of neuron apoptotic process], in Cerebral Cortex, Neurons, Cells, Cultured (PMID 20869980)
- Y 27632 inhibits the reaction [Glucose results in increased positive regulation of NIK/NF-kappaB signaling], in Mesangial Cells, Cells, Cultured (PMID 23376009)
- Y 27632 inhibits the reaction [Glucose results in increased protein import into nucleus], in Mesangial Cells, Cells, Cultured (PMID 23376009)
- Y 27632 inhibits the reaction [[Oxygen co-treated with [Oxygen deficiency co-treated with Glucose deficiency]] results in decreased regulation of actin cytoskeleton organization], in Myocytes, Cardiac, Cell Line (PMID 25305180)
- Y 27632 results in decreased regulation of monoatomic ion transmembrane transporter activity, in Basilar Artery, Muscle, Smooth, Vascular, Myocytes, Smooth Muscle, Cells, Cultured (PMID 20644009)
- Y 27632 results in decreased stress fiber assembly, in Aorta, Thoracic, Myocytes, Smooth Muscle, Cells, Cultured (PMID 11035001)
- Y 27632 results in decreased transepithelial transport, in Ileum (PMID 35584729)
- [Y 27632 results in decreased transepithelial transport] which results in decreased transport of lucifer yellow, in Ileum (PMID 35584729)
- Y 27632 inhibits the reaction [Guanosine 5'-O-(3-Thiotriphosphate) results in increased vasoconstriction], in Aorta (PMID 12960549)
- Y 27632 inhibits the reaction [Potassium Chloride results in increased vasoconstriction], in Kidney, Blood Vessels (PMID 16293681)
- Y 27632 inhibits the reaction [5,7-dihydroxy-6-methoxy-2-phenylchromen-4-one inhibits the reaction [Lipopolysaccharides results in increased vasodilation]], in Mesenteric Arteries (PMID 26694894)
- Y 27632 results in increased vasodilation, in Kidney, Blood Vessels (PMID 16293681)
